RRAGC
Organism: Homo sapiens
Identifier: Q9HB90
Protein name: Ras-related GTP-binding protein C

Regulation collected from pathway and interaction resources:
1. MTOR (Serine/threonine-protein kinase mTOR) acts on RRAGC [InnateDB, Lit-BM-17, PhosphoSite; PMID 18497260, 21981924, 24337580, 25446900, 30552228]
2. FLCN (Folliculin) activates RRAGC [HINT, SIGNOR; PMID 31672913, 31704029, 36103527, 24095279]
3. Signalling regulators without a cited paper, each activates RRAGC: PRP4K [Wang]
4. FOXP3 (Forkhead box protein P3) regulates transcription of RRAGC [HTRIdb; PMID 20554955]
5. TRIM28 (Transcription intermediary factor 1-beta) regulates transcription of RRAGC [PAZAR; PMID 17542650]
6. Phosphorylation at Ser21 by MTOR [PhosphoSite]
7. Phosphorylation at Thr394 by MTOR [PhosphoSite]
8. Binding partners, no direction known: LAMTOR1 [HINT, IntAct; PMID 22424946, 22980980, 25561175, 25567906, 28935770, 31601708, 31672913, 31704029, 32868926, 33961781, 35338845, 36103527, 36697823, 37398436, 20381137]; NOL8 [HPRD, SPIKE; PMID 14660641, 16713569]; RRAGA [HINT, HPRD, IntAct, Lit-BM-17, SPIKE, Wang; PMID 11073942, 20381137, 21816923, 22424946, 24337580, 25561175, 25567906, 28935770, 29590090, 31601708, 31601764, 31672913, 31704029, 32868926, 33961781, 35338845, 36103527, 36697823, 37398436, 16189514, 21981924, 23184942, 25936802, 26186194, 16713569]; RRAGB [HINT, HPRD, IntAct, SPIKE, Wang; PMID 11073942, 20381137, 22424946, 24337580, 25561175, 25567906, 33961781, 17145710]; RRAGC [HINT, HPRD; PMID 11073942, 14660641, 37398436]; SLC38A9 [HINT, IntAct; PMID 25561175, 25567906, 32868926, 36103527]

Intercellular roles and location: intracellular